7,8-dihydro-D-neopterin 2'-phosphate (cpd23839) in ModelSEED biochemistry

formula C9H12N5O7P, charge -2, mass 335.0; SMILES N=c1[nH]c2c(c(=O)[nH]1)N=C([C@H](O)[C@@H](CO)OP(=O)([O-])[O-])CN2; InChIKey FBQANDYMCCZFCT-XINAWCOVSA-L

Synonyms: (1S,2R)-1-(2-amino-4-oxo-3,4,7,8-tetrahydropteridin-6-yl)-1,3-dihydroxypropan-2-yl phosphate; 7,8-Dihydroneopterin 2'-phosphate; 7,8-dihydro-D-neopterin 2'-monophosphate(2-); 7,8-dihydro-D-neopterin 2'-phosphate(2-); 7,8-dihydroneopterin 2'-monophosphate(2-); 7,8-dihydroneopterin 2'-phosphate; dihydroneopterin 2'-monophosphate; dihydroneopterin 2'-phosphate

KEGG C20566; MetaCyc CPD-13344; ChEBI 72777

Formed in:
- H2O + 7,8-dihydroneopterin 2',3'-cyclic phosphate => H+ + 7,8-dihydro-D-neopterin 2'-phosphate (rxn22816)
Consumed in:
- H2O + 7,8-dihydro-D-neopterin 2'-phosphate => Phosphate + Dihydroneopterin (rxn22817, EC 3.6.1.-)